Type: protein
Organism: Homo sapiens

Curated causal relations that act on it:
CDX2 (Homeobox protein CDX-2) increases the expression of [this protein] by transcriptional regulation.
  Evidence (PMID 9148757): By electrophoretic mobility-shift assay it was shown that the factor Cdx-2 (a homoeodomain-protein related to caudal) binds to a TTTAC sequence in the CE-LPH1. Furthermore it was demonstrated that Cdx-2 is able to activate reporter gene transcription by binding to CE-LPH1.

Regulated entity: LCT
Identifier: P09848
Protein name: Lactase/phlorizin hydrolase